pimobendan
Rattus norvegicus, Comparative Toxicogenomics Database, MeSH C041648

Interactions in context:
- pimobendan promotes the reaction [Glucose results in increased secretion of INS1 protein] (PMID 9492047)

Effects on cell and tissue processes:
- pimobendan promotes the reaction [Glucose results in increased positive regulation of insulin secretion], in Islets of Langerhans (PMID 9492047)
